Organism: Mus musculus
Source: CORUM
Cell line: brain
Purification: anti bait coimmunoprecipitation
Reference: PMID 15591592

Subunits (40):
- Ndufb8 (NADH:ubiquinone oxidoreductase subunit B8): NADH dehydrogenase [ubiquinone] 1 beta subcomplex subunit 8, mitochondrial
- Ndufa9 (NADH:ubiquinone oxidoreductase subunit A9): NADH dehydrogenase [ubiquinone] 1 alpha subcomplex subunit 9, mitochondrial
- Ndufab1 (NADH:ubiquinone oxidoreductase subunit AB1): Acyl carrier protein, mitochondrial
- Mtnd3: NADH-ubiquinone oxidoreductase chain 3
- mt-Nd5 (NADH dehydrogenase 5, mitochondrial): NADH-ubiquinone oxidoreductase chain 5
- Ndufb2 (NADH:ubiquinone oxidoreductase subunit B2): NADH dehydrogenase [ubiquinone] 1 beta subcomplex subunit 2, mitochondrial
- Ndufs6 (NADH:ubiquinone oxidoreductase core subunit S6): NADH dehydrogenase [ubiquinone] iron-sulfur protein 6, mitochondrial
- Ndufs3 (NADH:ubiquinone oxidoreductase core subunit S3): NADH dehydrogenase [ubiquinone] iron-sulfur protein 3, mitochondrial
- Ndufs7 (NADH:ubiquinone oxidoreductase core subunit S7): NADH dehydrogenase [ubiquinone] iron-sulfur protein 7, mitochondrial
- Ndufa8 (NADH:ubiquinone oxidoreductase subunit A8): NADH dehydrogenase [ubiquinone] 1 alpha subcomplex subunit 8
- Ndufb5 (NADH:ubiquinone oxidoreductase subunit B5): NADH dehydrogenase [ubiquinone] 1 beta subcomplex subunit 5, mitochondrial
- Ndufv3 (NADH:ubiquinone oxidoreductase core subunit V3): NADH dehydrogenase
- Ndufb9 (NADH:ubiquinone oxidoreductase subunit B9): NADH dehydrogenase [ubiquinone] 1 beta subcomplex subunit 9
- Ndufs2 (NADH:ubiquinone oxidoreductase core subunit S2): NADH dehydrogenase [ubiquinone] iron-sulfur protein 2, mitochondrial
- Ndufs8 (NADH:ubiquinone oxidoreductase core subunit S8): NADH dehydrogenase [ubiquinone] iron-sulfur protein 8, mitochondrial
- Ndufc2 (NADH:ubiquinone oxidoreductase subunit C2): NADH dehydrogenase [ubiquinone] 1 subunit C2
- Ndufs4 (NADH:ubiquinone oxidoreductase core subunit S4): NADH dehydrogenase [ubiquinone] iron-sulfur protein 4, mitochondrial
- Ndufs1 (NADH:ubiquinone oxidoreductase core subunit S1): NADH-ubiquinone oxidoreductase 75 kDa subunit, mitochondrial
- Ndufa12 (NADH:ubiquinone oxidoreductase subunit A12): NADH dehydrogenase [ubiquinone] 1 alpha subcomplex subunit 12
- Ndufb10 (NADH:ubiquinone oxidoreductase subunit B10): NADH dehydrogenase [ubiquinone] 1 beta subcomplex subunit 10
- Ndufb11 (NADH:ubiquinone oxidoreductase subunit B11): NADH dehydrogenase [ubiquinone] 1 beta subcomplex subunit 11, mitochondrial
- Ndufa7 (NADH:ubiquinone oxidoreductase subunit A7): NADH dehydrogenase [ubiquinone] 1 alpha subcomplex subunit 7
- Ndufb7 (NADH:ubiquinone oxidoreductase subunit B7): NADH dehydrogenase [ubiquinone] 1 beta subcomplex subunit 7
- Ndufv2 (NADH:ubiquinone oxidoreductase core subunit V2): NADH dehydrogenase [ubiquinone] flavoprotein 2, mitochondrial
- Ndufa11 (NADH:ubiquinone oxidoreductase subunit A11): NADH dehydrogenase [ubiquinone] 1 alpha subcomplex subunit 11
- Ndufa10 (NADH:ubiquinone oxidoreductase subunit A10): NADH dehydrogenase [ubiquinone] 1 alpha subcomplex subunit 10, mitochondrial
- Ndufb4 (NADH:ubiquinone oxidoreductase subunit B4): NADH dehydrogenase [ubiquinone] 1 beta subcomplex subunit 4
- Ndufa1 (NADH:ubiquinone oxidoreductase subunit A1): NADH dehydrogenase [ubiquinone] 1 alpha subcomplex subunit 1
- Ndufv1 (NADH:ubiquinone oxidoreductase core subunit V1): NADH dehydrogenase [ubiquinone] flavoprotein 1, mitochondrial
- Ndufa6 (NADH:ubiquinone oxidoreductase subunit A6): NADH dehydrogenase [ubiquinone] 1 alpha subcomplex subunit 6
- Ndufa2 (NADH:ubiquinone oxidoreductase subunit A2): NADH dehydrogenase [ubiquinone] 1 alpha subcomplex subunit 2
- Ndufa5 (NADH:ubiquinone oxidoreductase subunit A5): NADH dehydrogenase [ubiquinone] 1 alpha subcomplex subunit 5
- Ndufa13 (NADH:ubiquinone oxidoreductase subunit A13): NADH dehydrogenase [ubiquinone] 1 alpha subcomplex subunit 13
- Ndufs5 (NADH:ubiquinone oxidoreductase core subunit S5): NADH dehydrogenase [ubiquinone] iron-sulfur protein 5
- Ndufb3 (NADH:ubiquinone oxidoreductase subunit B3): NADH dehydrogenase [ubiquinone] 1 beta subcomplex subunit 3
- Mtnd1: NADH-ubiquinone oxidoreductase chain 1
- Ndufa3 (NADH:ubiquinone oxidoreductase subunit A3): NADH dehydrogenase [ubiquinone] 1 alpha subcomplex subunit 3
- Mtnd4: NADH-ubiquinone oxidoreductase chain 4
- Ndufb6 (NADH:ubiquinone oxidoreductase subunit B6): NADH dehydrogenase [ubiquinone] 1 beta subcomplex subunit 6
- Coxfa4 (cytochrome c oxidase associated subunit FA4): Cytochrome c oxidase subunit NDUFA4

Complex: Respiratory chain complex I, mitochondrial
Complex I is the first multiprotein complex of the OXPHOS system and participates in the formation of a proton gradient across the inner mitochondrial membrane coupled to transfer of electrons from NADH to ubiquinone.
Synonyms: NADH dehydrogenase (EC 1.6.5.3)
Functions: hydrogen transport; respiratory electron transport chain; mitochondrial inner membrane; oxidative phosphorylation; aerobic respiration
